MNXR152609: 3 Hydroxyacyl ACPCoA Transacylase

Reaction: (3R)-hydroxytetradecanoyl-CoA (MNXM162724) + acyl carrier protein = CoA (MNXM727276) + (3R)-3-Hydroxytetradecanoyl-[acyl-carrier protein] (MNXM728567)
Not balanced or not checked.
Compounds:
- (3R)-hydroxytetradecanoyl-CoA (MNXM162724; chebi:74277), C35H58N7O18P3S, charge -4, SMILES CCCCCCCCCCC[C@@H](O)CC(=O)SCCNC(=O)CCNC(=O)[C@H](O)C(C)(C)COP(=O)([O-])OP(=O)([O-])OC[C@H]1O[C@@H](N2C=NC3=C2N=CN=C3N)[C@H](O)[C@@H]1OP(=O)([O-])[O-]
- acyl carrier protein (named as in the source reaction)
- CoA (MNXM727276; chebi:57287), C21H32N7O16P3S, charge -4, SMILES CC(C)(COP(=O)([O-])OP(=O)([O-])OC[C@H]1O[C@@H](N2C=NC3=C2N=CN=C3N)[C@H](O)[C@@H]1OP(=O)([O-])[O-])[C@@H](O)C(=O)NCCC(=O)NCCS
- (3R)-3-Hydroxytetradecanoyl-[acyl-carrier protein] (MNXM728567; keggC:C04688), C14H27O2S*, charge 0, SMILES [*]SC(=O)C[C@H](O)CCCCCCCCCCC

The same reaction in each source database:
- BiGG 3HAACOAT140 (3 Hydroxyacyl ACPCoA Transacylase): Acyl carrier protein + (R)-3-hydroxytetradecanoyl-coa = (R)-3-Hydroxytetradecanoyl-[acyl-carrier protein] + Coenzyme A
